Curated chemical-gene interactions, Comparative Toxicogenomics Database
Organism: Rattus norvegicus

Effects on cell and tissue processes:
- the compound results in decreased gamma-aminobutyric acid signaling pathway, in Auditory Cortex (PMID 27422581)
- Polychlorinated Biphenyls promotes the reaction [the compound results in decreased gamma-aminobutyric acid signaling pathway], in Auditory Cortex (PMID 27422581)
- the compound inhibits the reaction [Propofol results in increased inhibitory postsynaptic potential], in Solitary Nucleus, Neurons (PMID 19559683)
- the compound results in decreased inhibitory postsynaptic potential, in CA1 Region, Hippocampal, Interneurons (PMID 15140905)
- [the compound affects regulation of synaptic plasticity] which results in increased negative regulation of excitatory postsynaptic potential, in CA1 Region, Hippocampal (PMID 25966616)
- the compound promotes the reaction [[Oxygen deficiency co-treated with Glucose deficiency] results in decreased plasma membrane organization], in CA1 Region, Hippocampal, Neurons (PMID 25966616)
- the compound results in decreased plasma membrane organization, in CA1 Region, Hippocampal, Neurons (PMID 25966616)
- the compound affects regulation of synaptic plasticity, in CA1 Region, Hippocampal (PMID 25966616)
- the compound results in decreased spike train, in Brain, Neurons (PMID 29432603)
- the compound results in decreased synaptic target inhibition, in Brain, Neurons (PMID 28713246)

Compound: gabazine (MeSH C049853)
